COL1A2
Type: protein
Organism: Homo sapiens
Identifier: P08123
Protein name: Collagen alpha-2(I) chain

Curated causal relations that act on it:
COLGALT1 (Procollagen galactosyltransferase 1) up-regulates the activity of COL1A2 by glycosylation.
  Evidence (PMID 19075007; in vitro): Recombinant GLT25D1 and GLT25D2 enzymes showed a strong galactosyltransferase activity toward various types of collagen and toward the serum mannose-binding lectin MBL, which contains a collagen domain. Amino acid analysis of the products of GLT25D1 and GLT25D2 reactions confirmed the transfer of galactose to hydroxylysine residues.

COLGALT2 (Procollagen galactosyltransferase 2) up-regulates the activity of COL1A2 by glycosylation.
  Evidence (PMID 19075007; in vitro): Recombinant GLT25D1 and GLT25D2 enzymes showed a strong galactosyltransferase activity toward various types of collagen and toward the serum mannose-binding lectin MBL, which contains a collagen domain. Amino acid analysis of the products of GLT25D1 and GLT25D2 reactions confirmed the transfer of galactose to hydroxylysine residues.

RUNX2 (Runt-related transcription factor 2) increases the expression of COL1A2 by transcriptional regulation (indirect).
  Evidence (PMID 11331591; Homo sapiens): In addition to osteocalcin, cbfa1 regulates expression of several other genes that are activated during osteoblast

SMOC1 (SPARC-related modular calcium-binding protein 1) increases the expression of COL1A2 by transcriptional regulation (indirect).
  Evidence (PMID 20359165; Homo sapiens): The expression of several osteoblast differentiation markers (ALP, COL1, OPN, ON, BSP and OC) was higher in SMOC1-overexpressing cells than in emptyvector-expressing cells

TGFB1 (Transforming growth factor beta-1 proprotein) increases the expression of COL1A2 by transcriptional regulation (indirect).
  Evidence (PMID 8182090; Homo sapiens): Tgf-beta stimulates transcription of the human alpha 2(i) collagen gene (col1a2) promoter by increasing the affinity of an sp1-containing protein complex for its cognate dna-binding site

MMP1 (Interstitial collagenase) destabilizes COL1A2 by cleavage at Gly775 (NGPPGPAgSRGDGGP).
  Evidence (PMID 17318226; in vitro): In vitro, MMP1 initiates degradation of native fibrillar collagens, crucial components of vertebrate extracellular matrix (ECM), by cleaving the peptide bond between Gly775–Ile776 or Gly775–Lys776 in native type I, II or III collagen molecules3,4.

FLI1 (Friend leukemia integration 1 transcription factor) represses the expression of COL1A2 by transcriptional regulation (indirect).
  Evidence (PMID 24058639; Homo sapiens): Fli1 functions as a potent transcriptional repressor of the col1a2 gene